Fatty acid beta-oxidation in Pongo abelii (Sumatran orangutan) (Pongo pygmaeus abelii)

Class: Lipid metabolism

Member: 3-ketoacyl-CoA thiolase, mitochondrial, gene ACAA2, UniProt Q5RES5, EC 2.3.1.16, 2.3.1.9, 3.1.2.-, 3.1.2.1, 3.1.2.2
  an acyl-CoA + acetyl-CoA <=> a 3-oxoacyl-CoA + CoA [RHEA:21564]
  2 acetyl-CoA <=> acetoacetyl-CoA + CoA [RHEA:21036]
  acetyl-CoA + H2O => acetate + CoA + H(+) [RHEA:20289]
  propanoyl-CoA + H2O => propanoate + CoA + H(+) [RHEA:40103]
  butanoyl-CoA + H2O => butanoate + CoA + H(+) [RHEA:40111]
  hexanoyl-CoA + H2O => hexanoate + CoA + H(+) [RHEA:40115]
  octanoyl-CoA + H2O => octanoate + CoA + H(+) [RHEA:30143]
  decanoyl-CoA + H2O => decanoate + CoA + H(+) [RHEA:40059]
  dodecanoyl-CoA + H2O => dodecanoate + CoA + H(+) [RHEA:30135]
  tetradecanoyl-CoA + H2O => tetradecanoate + CoA + H(+) [RHEA:40119]
  hexadecanoyl-CoA + H2O => hexadecanoate + CoA + H(+) [RHEA:16645]
  Location: Mitochondrion
  Function: In the production of energy from fats, this is one of the enzymes that catalyzes the last step of the mitochondrial beta-oxidation pathway, an aerobic process breaking down fatty acids into acetyl-CoA. Using free coenzyme A/CoA, catalyzes the thiolytic cleavage of medium- to long-chain unbranched 3-oxoacyl-CoAs into acetyl-CoA and a fatty acyl-CoA shortened by two carbon atoms. Also catalyzes the condensation of two acetyl-CoA molecules into acetoacetyl-CoA and could be involved in the production of ketone bodies. Also displays hydrolase activity on various fatty acyl-CoAs (By similarity). Thereby, could be responsible for the production of acetate in a side reaction to beta-oxidation (By similarity). Abolishes BNIP3-mediated apoptosis and mitochondrial damage (By similarity).
  Evidence for the pathway: by similarity
Member: Acyl-CoA dehydrogenase family member 11, gene ACAD11, UniProt Q5R778, EC 1.3.8.8
  a long-chain 2,3-saturated fatty acyl-CoA + oxidized [electron-transfer flavoprotein] + H(+) => a long-chain (2E)-enoyl-CoA + reduced [electron-transfer flavoprotein] [RHEA:17721]
  Cofactors: FAD
  Location: Peroxisome. Mitochondrion membrane
  Function: Functions as an atypical peroxisomal acyl-CoA dehydrogenase (ACAD) that contributes to the catabolism of 4-hydroxy fatty acyl-CoAs by catalyzing their conversion into 4-hydroxy-trans-2-enoyl-CoA intermediates compatible with beta-oxidation. The underlying mechanism is proposed to involve sequential enzymatic steps including ATP-dependent phosphorylation of the 4-hydroxy group to form 4-phosphohydroxyacyl-CoA (such as 4-phosphodocosahexaenoyl-CoA), and subsequent conversion into trans-2-enoyl-CoAs (such as (2E)-docosaheptaenoyl-CoA), thereby enabling entry of 4-hydroxy fatty acids into peroxisomal beta-oxidation. Preferentially acts on medium- to very long-chain 4-hydroxyacyl-CoAs in this pathway. Can also function as a conventional ACAD by participating in the classic fatty acid beta-oxidation (FAO) pathway, in the central nervous system (CNS), and to a lesser extent in the liver. Catalyzes the first step of FAO, consisting in the proR-proR stereospecific alpha,beta-dehydrogenation of fatty acyl-CoA thioesters using the electron transfer flavoprotein (ETF) as their physiologic electron acceptor, in both the cerebellum and the liver. Displays overlapping FAO activity with ACADV and ACADL, but plays a major role in tissues where it is the predominant long-chain ACAD, such as the CNS, where together with ACAD9 it accommodates the full spectrum of long-chain fatty acid substrates.
  Evidence for the pathway: by similarity
Member: Delta(3,5)-Delta(2,4)-dienoyl-CoA isomerase, mitochondrial, gene ECH1, UniProt Q5RFG0, EC 5.3.3.21
  a (3E,5Z)-dienoyl-CoA => a (2E,4E)-(5,6-saturated)-dienoyl-CoA [RHEA:45240]
  (3E,5Z)-octadienoyl-CoA => (2E,4E)-octadienoyl-CoA [RHEA:45244]
  (3E,5Z,8Z,11Z,14Z)-eicosapentaenoyl-CoA => (2E,4E,8Z,11Z,14Z)-eicosapentaenoyl-CoA [RHEA:45224]
  Location: Mitochondrion. Peroxisome
  Evidence for the pathway: by similarity
Member: Enoyl-CoA hydratase, mitochondrial, gene ECHS1, UniProt Q5R646, EC 4.2.1.17, 5.3.3.8
  a (2E)-enoyl-CoA + H2O => a (3S)-3-hydroxyacyl-CoA [RHEA:16105]
  a (3E)-enoyl-CoA => a 4-saturated (2E)-enoyl-CoA [RHEA:45228]
  (3E)-hexenoyl-CoA => (2E)-hexenoyl-CoA [RHEA:45736]
  (2E)-butenoyl-CoA + H2O => (3S)-3-hydroxybutanoyl-CoA [RHEA:26558]
  3-methylbut-2-enoyl-CoA + H2O => 3-hydroxyisovaleryl-CoA [RHEA:31079]
  acryloyl-CoA + H2O => 3-hydroxypropanoyl-CoA [RHEA:26518]
  (2E)-butenoyl-CoA + H2O => 3-hydroxybutanoyl-CoA [RHEA:45584]
  2-methylpropenoyl-CoA + H2O => (S)-3-hydroxyisobutanoyl-CoA [RHEA:31175]
  (2E)-hexenoyl-CoA + H2O => (3S)-hydroxyhexanoyl-CoA [RHEA:30547]
  (2E)-decenoyl-CoA + H2O => (3S)-hydroxydecanoyl-CoA [RHEA:31191]
  Location: Mitochondrion matrix
  Function: Converts unsaturated trans-2-enoyl-CoA species ((2E)-enoyl-CoA) to the corresponding (3S)-3-hydroxyacyl-CoA species through addition of a water molecule to the double bond. Catalyzes the hydration of medium- and short-chained fatty enoyl-CoA thioesters from 4 carbons long (C4) up to C16 (By similarity). Has high substrate specificity for crotonyl-CoA ((2E)-butenoyl-CoA) and moderate specificity for acryloyl-CoA, 3-methylcrotonyl-CoA (3-methyl-(2E)-butenoyl-CoA) and methacrylyl-CoA ((2E)-2-methylpropenoyl-CoA). Can bind tiglyl-CoA (2-methylcrotonoyl-CoA), but hydrates only a small amount of this substrate (By similarity). Plays a key role in the beta-oxidation spiral of short- and medium-chain fatty acid oxidation. At a lower rate than the hydratase reaction, catalyzes the isomerase reaction of trans-3-enoyl-CoA species (such as (3E)-hexenoyl-CoA) to trans-2-enoyl-CoA species (such as (2E)-hexenoyl-CoA), which are subsequently hydrated to 3(S)-3-hydroxyacyl-CoA species (such as (3S)-hydroxyhexanoyl-CoA) (By similarity).
  Evidence for the pathway: by similarity
Member: Peroxisomal bifunctional enzyme, gene EHHADH, UniProt Q5R5M8, EC 4.2.1.17, 5.3.3.8, 1.1.1.35
  a (3S)-3-hydroxyacyl-CoA => a (2E)-enoyl-CoA + H2O [RHEA:16105]
  a 4-saturated-(3S)-3-hydroxyacyl-CoA => a (3E)-enoyl-CoA + H2O [RHEA:20724]
  a (3Z)-enoyl-CoA => a 4-saturated (2E)-enoyl-CoA [RHEA:45900]
  a (3E)-enoyl-CoA => a 4-saturated (2E)-enoyl-CoA [RHEA:45228]
  a (3S)-3-hydroxyacyl-CoA + NAD(+) => a 3-oxoacyl-CoA + NADH + H(+) [RHEA:22432]
  (2E)-2-methylbut-2-enoyl-CoA + H2O => (2S,3S)-3-hydroxy-2-methylbutanoyl-CoA [RHEA:31119]
  (3S)-hydroxyhexadecanoyl-CoA + NAD(+) => 3-oxohexadecanoyl-CoA + NADH + H(+) [RHEA:31159]
  (2E)-hexadecenoyl-CoA + H2O => (3S)-hydroxyhexadecanoyl-CoA [RHEA:31163]
  (2E)-hexadecenedioyl-CoA + H2O => (3S)-hydroxyhexadecanedioyl-CoA [RHEA:40259]
  (3S)-hydroxyhexadecanedioyl-CoA + NAD(+) => 3-oxohexadecanedioyl-CoA + NADH + H(+) [RHEA:40267]
  (2E,5Z)-tetradecadienoyl-CoA => (3E,5Z)-tetradecadienoyl-CoA [RHEA:47464]
  (2E,5Z)-octadienoyl-CoA => (3E,5Z)-octadienoyl-CoA [RHEA:49932]
  (3S)-hydroxydecanoyl-CoA + NAD(+) => 3-oxodecanoyl-CoA + NADH + H(+) [RHEA:31187]
  (3E)-decenoyl-CoA => (2E)-decenoyl-CoA [RHEA:45752]
  (3Z)-hexenoyl-CoA => (2E)-hexenoyl-CoA [RHEA:45748]
  (3E)-hexenoyl-CoA => (2E)-hexenoyl-CoA [RHEA:45736]
  (2E)-decenoyl-CoA + H2O => (3S)-hydroxydecanoyl-CoA [RHEA:31191]
  (2E)-hexenoyl-CoA + H2O => (3S)-hydroxyhexanoyl-CoA [RHEA:30547]
  Regulation: Enzyme activity enhanced by acetylation.
  Location: Peroxisome
  Function: Peroxisomal trifunctional enzyme possessing 2-enoyl-CoA hydratase, 3-hydroxyacyl-CoA dehydrogenase, and delta 3, delta 2-enoyl-CoA isomerase activities. Catalyzes two of the four reactions of the long chain fatty acids peroxisomal beta-oxidation pathway (By similarity). Can also use branched-chain fatty acids such as 2-methyl-2E-butenoyl-CoA as a substrate, which is hydrated into (2S,3S)-3-hydroxy-2-methylbutanoyl-CoA (By similarity). Optimal isomerase for 2,5 double bonds into 3,5 form isomerization in a range of enoyl-CoA species. Also able to isomerize both 3-cis and 3-trans double bonds into the 2-trans form in a range of enoyl-CoA species (By similarity). Regulates the amount of medium-chain dicarboxylic fatty acids which are essential regulators of all fatty acid oxidation pathways (By similarity). Also involved in the degradation of long-chain dicarboxylic acids through peroxisomal beta-oxidation (By similarity).
  Evidence for the pathway: by similarity
